Enzyme: (+)-sativene synthase
EC 4.2.3.129
Class: Lyases > Carbon-oxygen lyases > Acting on phosphates
Systematic name: (2E,6E)-farnesyl-diphosphate diphosphate-lyase (cyclizing, (+)-sativene-forming)
Also called: cop4

Reaction
* (2E,6E)-farnesyl diphosphate = (+)-sativene + diphosphate

Reactions in KEGG
* trans,trans-Farnesyl diphosphate <=> (+)-Sativene + Diphosphate (R10008)

Substrates
* (2E,6E)-farnesyl diphosphate

Products
* (+)-sativene; diphosphate

Comment
* Isolated from the fungus Coprinus cinereus. The enzyme also forms (+)-delta-cadinene, beta-copaene, beta-cubebene, and traces of several other sequiterpenoids. See EC 4.2.3.13, (+)-delta-cadinene synthase, EC 4.2.3.127, beta-copaene synthase, and EC 4.2.3.128, beta-cubebene synthase.

Orthologs
* cubebol/beta-copaene/beta-cubebene/(+)-sativene synthase (COP4, K22058)

History
* EC 4.2.3.129 created 2012

References
* Agger S et al. Diversity of sesquiterpene synthases in the basidiomycete Coprinus cinereus. Mol Microbiol 72:1181-95 (2009) PMID:19400802
* Lopez-Gallego F et al. Sesquiterpene synthases Cop4 and Cop6 from Coprinus cinereus: catalytic promiscuity and cyclization of farnesyl pyrophosphate geometric isomers. Chembiochem 11:1093-106 (2010) PMID:20419721
* Lopez-Gallego F et al. Selectivity of fungal sesquiterpene synthases: role of the active site's H-1 alpha loop in catalysis. Appl Environ Microbiol 76:7723-33 (2010) PMID:20889795
